Curated chemical-gene interactions, Comparative Toxicogenomics Database
Organism: Silurus meridionalis

The compound results in decreased expression of mRNA:
- FSHB, LHB (PMID 19152838)

Compound: Tamoxifen (MeSH D013629)
